Pathway figure: Carbohydrate metabolism in daf-2 worms
Paper: A metabolic signature of long life in Caenorhabditis elegans. Silke Fuchs, et al. BMC Biol. 2010;8:14-14. PMC2829508, F5
Possible Caenorhabditis elegans genes, matched automatically to the figure's text: T07F12.1, F44E2.7, daf-2

Caption: Carbohydrate metabolism in daf-2 worms. Five signature metabolites - malate, acetate, succinate, glucose and trehalose - are linked by three major pathways: the glyoxylate shunt, gluconeogenesis, and starch metabolism. Expression data [] shows that these three pathways (blue lines) are upregulated in daf-2(e1370) worms. Glycolysis and citric acid cycle genes (brown lines) are, by contrast, generally downregulated or unregulated. In this model, carbon from acetate or fatty acid metabolism enters the glyoxylate pathway mediated by increased expression isocitrate lyase (4.1.3.1) and malate synthase (4.1.3.2) which are encoded by a single gene, gei-7. The product of this pathway, malate, is then converted to oxaloacetate by cytosolic malate dehydrogenase (1.1.1.37) which then results, via gluconeogenesis, to the production of carbohydrates. The irreversible steps of gluconeogenesis are catalysed by phosphoenolpyruvate carboxykinase (4.1.1.32, PEPCK), pyruvate carboxylase (6.4.1.1), and fructose 1,6-biphosphatase (3.1.3.11). Most of the genes encoding components of these enzymes are upregulated in daf-2(-) worms. In most animals, glucose is synthesized from glucose-6-phosphate by glucose-6-phosphatase (3.1.3.9) but C. elegans does not contain a homologue of this gene. We suppose, then, that glucose is produced by the metabolism of trehalose by trehalase (3.2.1.28). Several trehalase genes are downregulated in daf-2 worms implying a reduced flux to glucose. However, glucose demand is also probably reduced since two genes encoding hexokinase (2.7.1.1), responsible for a irreversible reaction in glycolysis, are repressed in daf-2 worms as are many of the genes encoding the pyruvate dehydrogenase complex that links glycolysis to the citric acid cycle via acetyl-CoA. In contrast to the glyoxylate pathway genes, TCA genes are not generally regulated in daf-2(-) worms. Genes and metabolites are taken to be regulated if P = 0.05 (Additional file ).
